GDP-D-perosamine biosynthesis (MetaCyc pathway)

3 reactions in ModelSEED biochemistry, ordered through shared intermediates.

1. GDP-mannose => H2O + GDP-4-dehydro-D-rhamnose
  GDP-mannose 4,6-hydro-lyase (GDP-4-dehydro-6-deoxy-D-mannose-forming), rxn00642; EC 4.2.1.47
2. 2-Oxoglutarate + 4-amino-4,6-dideoxy-D-mannose <=> L-Glutamate + GDP-4-dehydro-D-rhamnose
  GDP-4-amino-4,6-dideoxy-alpha-D-mannose:2-oxoglutarate aminotransferase, rxn40254; EC 2.6.1.102
3. 2-Oxoglutarate + 2 H+ + 4-amino-4,6-dideoxy-D-mannose => H2O + L-Glutamate + GDP-4-dehydro-D-rhamnose
  RXN-8953.c, rxn25263

Classes: GDP-sugar Biosynthesis; Sugar Nucleotide Biosynthesis; Sugar Biosynthesis; Carbohydrate Biosynthesis

Contained in: superpathway of GDP-mannose-derived O-antigen building blocks biosynthesis